MNXR130559: 3alpha-(17beta)-hydroxysteroid dehydrogenase (NAD(+))

Reaction: NADH + H(+) + 5beta-androstane-3,17-dione = 5beta-dihydrotestosterone + NAD(+)
Mass and charge balanced.
EC numbers: 1.1.1.239 (3alpha-(17beta)-hydroxysteroid dehydrogenase (NAD(+))); 1.1.1.51 (3(or 17)beta-hydroxysteroid dehydrogenase)

The same reaction in each source database:
- SABIO-RK 11509: NAD+ + 5beta-Androstane-17beta-ol-3-one = NADH + H+ + 5beta-Androstane-3,17-dione
